Decoding Stress Responses in Farmed Crustaceans: Comparative Insights for Sustainable Aquaculture Management
Decoding Stress Responses in Farmed Crustaceans: Comparative Insights for Sustainable Aquaculture Management. Fitriska Hapsari, et al. Biology (Basel). 2025 Aug;14(8). PMC12383665, F3

ER stress and UPR signaling pathway

Text mining of the figure suggests these Homo sapiens genes: EIF2A, XBP1, ATF4, ATF6
